Causal activity model. Organism: Mus musculus.

1. activity of Slco1b2 [PMID 24613363]
   is causally upstream of or within step 2 (response to xenobiotic stimulus) [PMID 24613363]
2. response to xenobiotic stimulus
   occurs in: kidney cell [PMID 24613363]
3. activity of Slco1b2 [PMID 24613363]
   is causally upstream of or within step 4 (response to xenobiotic stimulus) [PMID 24613363]
4. response to xenobiotic stimulus
   occurs in: plasma [PMID 24613363]
5. activity of Slco1b2 [PMID 24613363]
   is causally upstream of or within step 6 (response to xenobiotic stimulus) [PMID 24613363]
6. response to xenobiotic stimulus
   occurs in: skeletal muscle [PMID 24613363]

Gene products: Slco1b2

Model: Slco1b2 mouse PMID:24613363